EC 1.13.11.11: tryptophan 2,3-dioxygenase (BRENDA) (part 1 of 3)
Synonyms: 33737, BRAFLDRAFT_210874, C28H8.11, hTDO, IDO-1, IDO-2, TDO, TDO2, TDOa, v1g157887, vCG5163, XcTDO
BRENDA pathways: tryptophan metabolism
KEGG pathways: Tryptophan metabolism
MetaCyc pathways: 3-hydroxy-4-methyl-anthranilate biosynthesis I; 3-hydroxy-4-methyl-anthranilate biosynthesis II; L-tryptophan degradation I (via anthranilate); L-tryptophan degradation XI (mammalian, via kynurenine); L-tryptophan degradation to 2-amino-3-carboxymuconate semialdehyde

Protein:
- Homo sapiens, no activity in Brugia malayi, no activity in Saccharomyces cerevisiae, no activity in Schistosoma mansoni, Strongylocentrotus purpuratus, Xanthomonas campestris [Pantouris 2016, Yuasa 2015, Wei 2020, Basran 2021]
- C3XXE6; Branchiostoma floridae [Yuasa 2015]
- IDO1 (P14902), IDO2 (Q6ZQW0); Homo sapiens [Dolsak 2021]
- IDO1 (P14902), TDO2 (P48775), IDO2 (Q6ZQW0); Homo sapiens [Gonzalez Esquivel 2017]
- Ido1 (P28776); Mus musculus [Gonzalez Esquivel 2017]
- kynA (Q1LK00); Cupriavidus metallidurans, Cupriavidus metallidurans ATCC 43123 [Geng 2020]
- kynA (Q8PDA8); Xanthomonas campestris pv. campestris, Xanthomonas campestris pv. campestris ATCC 33913 [Basran 2016, Gonzalez Esquivel 2017, Basran 2021]
- MONBRDRAFT_33737 (A9V766); Monosiga brevicollis [Yuasa 2015]
- NEMVEDRAFT_v1g157887 (A7RFF0); Nematostella vectensis [Yuasa 2015]
- tdo-2 (Q09474); Caenorhabditis elegans [Yuasa 2015]
- TDO2 (F1RWA8); Sus scrofa [Huang 2020]
- Tdo2 (P21643); Rattus norvegicus [Yuasa 2015]
- Tdo2 (P21643) (male Wistar rats); Rattus norvegicus [Chang 2022]
- TDO2 (P48775); Homo sapiens [Basran 2016, Yuasa 2015, Wu 2015, Nienhaus 2017, Meng 2014, Lewis-Ballester 2016, Pei 2018, Liu 2021, Zhang 2020, Li 2020, Chang 2022, Boros 2021, Kozlova 2021, Ning 2021, Sari 2019, Klaessens 2021, Hutchinson 2022]
- Tdo2 (P48776); Mus musculus, Mus musculus C57BL/6 [Maeta 2014]
- v (P20351); Drosophila melanogaster [Yuasa 2015]

Reaction and mechanism:
- L-tryptophan + O2 = N-formyl-L-kynurenine (catalytic mechanism, modeling. hTDO exists as two discrete species with markedly different ligand binding properties. The active site environment of the slowly rebinding species is structurally very heterogeneous and ligand access to greatly hindered. Binding of the L-Trp substrate stabilizes the faster-binding species, which features a well-structured active site and offers facile access of the ligand to the heme iron. This mechanism ensures that the ternary complex forms mainly by first binding the L-Trp substrate, which primes the active site for the subsequent binding of O2, which ensures efficient enzyme action); Homo sapiens [Nienhaus 2017]
- L-tryptophan + O2 = N-formyl-L-kynurenine (the dioxygenation reaction is initiated by a direct attack of O2 on the C2 atom of the L-Trp indole ring, catalytic mechanism, overview. Exo binding site for L-Trp, located about 42 A from the active site and formed by residues conserved among tryptophan-auxotrophic TDOs. Trp binding at this exo site does not affect enzyme catalysis but instead it retards the degradation of hTDO through the ubiquitin-dependent proteasomal pathway); Homo sapiens [Lewis-Ballester 2016]

Natural substrates and products:
- in mouse liver homogenate, TDO activity is five times lower for D-Trp than that for L-Trp. L-Trp is the preferred substrate for nicotinamide synthesis because L-Trp metabolism is more efficient than D-Trp in mice; Mus musculus, Mus musculus C57BL/6 [Maeta 2014]
- D-tryptophan + O2 -> N-formyl-D-kynurenine (low activity); Mus musculus, Mus musculus C57BL/6 [Maeta 2014]
- L-tryptophan + O2 -> N-formyl-L-kynurenine; Homo sapiens, Xanthomonas campestris pv. campestris, Xanthomonas campestris pv. campestris ATCC 33913, Mus musculus, Mus musculus C57BL/6, Strongylocentrotus purpuratus, Rattus norvegicus, Drosophila melanogaster, Nematostella vectensis, Monosiga brevicollis, Branchiostoma floridae, Caenorhabditis elegans, Xanthomonas campestris, Cupriavidus metallidurans, Cupriavidus metallidurans ATCC 43123, Sus scrofa [Basran 2016, Maeta 2014, Yuasa 2015, Wu 2015, Nienhaus 2017, Meng 2014, Lewis-Ballester 2016, Pei 2018, Wei 2020, Liu 2021, Geng 2020, Zhang 2020, Li 2020, Chang 2022, Boros 2021, Basran 2021, Kozlova 2021, Huang 2020, Sari 2019, Dolsak 2021, Klaessens 2021, Hutchinson 2022]

Substrates and products:
- enzyme TDO is highly substrate-specific for L-Trp and the related derivatives 6-fluoro-Trp and 5-fluoro-Trp; Homo sapiens [Meng 2014]
- enzyme-CO binding analysis, overview; Homo sapiens [Nienhaus 2017]
- no activity with D-Trp. No evidence for the accumulation of Compound II during TDO catalysis, instead a ternary [Fe(II)-O2, L-Trp] complex is detected under steady state conditions. Absence of a Compound II species in the steady state in TDO is not due to an intrinsic inability of the TDO enzyme to form ferryl heme, because Compound II can be formed directly through a different route in which ferrous heme is reacted with peroxide; Homo sapiens [Basran 2016]
- no activity witth D-Trp. No evidence for the accumulation of Compound II during TDO catalysis, instead a ternary [Fe(II)-O2, L-Trp] complex is detected under steady state conditions. Absence of a Compound II species in the steady state in TDO is not due to an intrinsic inability of the TDO enzyme to form ferryl heme, because Compound II can be formed directly through a different route in which ferrous heme is reacted with peroxide; Xanthomonas campestris pv. campestris, Xanthomonas campestris pv. campestris ATCC 33913 [Basran 2016]
- substrate recognition and binding structures, overview. The EG segment in hTDO plays a critical role in promoting NFK release, thereby allowing Trp binding during multiple turnover; Homo sapiens [Lewis-Ballester 2016]
- the kcat of tryptophan-2,3-dioxygenase (TDO) is 10 times lower for D-Trp than that for L-Trp in vitro; Mus musculus, Mus musculus C57BL/6 [Maeta 2014]
- 5-fluoro-L-tryptophan + O2 -> 5-fluoro-N-formyl-L-kynurenine; Homo sapiens, Xanthomonas campestris pv. campestris, Xanthomonas campestris pv. campestris ATCC 33913 [Basran 2016]
- indole-3-pyruvic acid + O2 -> ?; Homo sapiens, Xanthomonas campestris pv. campestris, Xanthomonas campestris pv. campestris ATCC 33913 [Basran 2016]
- L-tryptophan + O2 -> 3alpha-hydroxyhexahydropyrrolo[2,3-b]indole-2-carboxylic acid; Xanthomonas campestris [Wei 2020]
- L-tryptophan + O2 -> N-formyl-L-kynurenine; Homo sapiens [Gonzalez Esquivel 2017]
- L-tryptophan + O2 -> N-formyl-L-kynurenine (cleavage of the C2-C3 bond in the indole moiety of L-Trp and incorporation of one oxygen molecule); Homo sapiens [Meng 2014]
- L-tryptophan + O2 -> N-formyl-L-kynurenine (kinetic and spectroscopic characterization of the catalytic ternary complex of tryptophan 2,3-dioxygenase); Cupriavidus metallidurans, Cupriavidus metallidurans ATCC 43123 [Geng 2020]
- L-tryptophan + O2 -> N-formyl-L-kynurenine (the enzyme has broad substrate specificity for various indoleamines such as L-tryptophan and serotonin. It catalyzes the oxidation of the pyrrole ring of tryptophan to form N-formylkynurenine, which is later metabolized to formic acid and kynurenine); Mus musculus, Homo sapiens [Gonzalez Esquivel 2017]

Cofactors:
- heme; Nematostella vectensis, Homo sapiens [Yuasa 2015, Wu 2015, Ning 2021]
- heme (binding structure, overview); Homo sapiens [Meng 2014]
- heme (ferric heme); Homo sapiens [Nienhaus 2017]
- heme (ferryl heme); Homo sapiens, Xanthomonas campestris pv. campestris [Basran 2016]
- heme (heme-containing enzyme); Mus musculus, Homo sapiens, Xanthomonas campestris pv. campestris [Gonzalez Esquivel 2017, Pei 2018, Kozlova 2021]
- heme (heme-containing enzyme. The heme prosthetic group is present as a heme-ferric form that must be reduced to the heme-ferrous prior to mediate L-tryptophan oxidation); Homo sapiens [Gonzalez Esquivel 2017]
- heme (heme-dependent dioxygenase); Cupriavidus metallidurans [Geng 2020]
- heme (heme-dependent enzyme); Xanthomonas campestris pv. campestris [Basran 2021]
- heme (hemoprotein); Homo sapiens [Liu 2021]
- heme (the enzyme is heme dependent, requiring the reduction of ferric to ferrous-iron to bind to L-tryptophan); Homo sapiens [Gonzalez Esquivel 2017]
- heme (with Fe2+ coordinated by 4 N-atoms, overview); Homo sapiens [Lewis-Ballester 2016]

Metals and ions:
- Fe2+ (ferric heme); Homo sapiens [Nienhaus 2017]
- Fe2+ (ferryl heme, formation of ferrous-oxy TDO); Homo sapiens, Xanthomonas campestris pv. campestris [Basran 2016]
- Fe2+ (heme with Fe2+ coordinated by 4 N-atoms, overview); Homo sapiens [Lewis-Ballester 2016]

Activators (+):
- H2O2 (activation of the enzyme is stimulated by superoxide and H2O2); Homo sapiens [Gonzalez Esquivel 2017]
- superoxide (activation of the enzyme is stimulated by superoxide and H2O2); Homo sapiens [Gonzalez Esquivel 2017]

Inhibitors (-):
- 1H-indazole-4-amines inhibit both human indoleamine 2,3-dioxygenase 1 (hIDO1) and tryptophan 2,3-dioxygenase (hTDO) by a mechanism involving direct coordination with the heme ferrous and ferric states; Homo sapiens [Ning 2021]
- identification of substituted naphthotriazolediones as tryptophan 2,3-dioxygenase (TDO) inhibitors through structure-based virtual screening, homology modeling and virtual screening, ligand docking analysis, overview; Homo sapiens [Wu 2015]
- isatin derivatives analysis as a class of TDO inhibitors, structure-activity relationships and molecular docking studies, and optimized the inhibition potency of isatin derivatives by over 130fold, overview. Hydrogen bond interactions between the compound and key active site residues of TDO, freedom upon rotation of the C3 chemical moiety and the presence of chlorines in the benzene ring of the compound comprise the properties that an isatin-based inhibitor requires to effectively inhibit the enzymatic activity of enzyme TDO; Homo sapiens [Pantouris 2016]
- the enzymatic and cellular assays are influenced by many factors including detection product, reaction time and culture medium, which may cause the inconsistency of enzymatic and cellular inhibitory activities of test compounds. The TDO IC50 values of all the test compounds derived from NFK assay are 2-3 times higher than that of Kyn adduct assay; Homo sapiens [Zhang 2020]
- (1R,2S)-2-([[6-(trifluoromethyl)-1H-indazol-4-yl]amino]methyl)cyclohexan-1-ol; Homo sapiens [Ning 2021]
- (1R,2S)-2-[[(5-bromo-1H-indazol-4-yl)amino]methyl]cyclohexan-1-ol; Homo sapiens [Ning 2021]
- (1R,2S)-2-[[(5-bromo-1H-indazol-7-yl)amino]methyl]cyclohexan-1-ol; Homo sapiens [Ning 2021]
- (1R,2S)-2-[[(5-chloro-1H-indazol-7-yl)amino]methyl]cyclohexan-1-ol; Homo sapiens [Ning 2021]
- (1R,2S)-2-[[(6-bromo-1-methyl-1H-indazol-4-yl)amino]methyl]cyclohexan-1-ol; Homo sapiens [Ning 2021]
- (1R,2S)-2-[[(6-bromo-1H-indazol-4-yl)amino]methyl]cyclohexan-1-ol; Homo sapiens [Ning 2021]
- (1R,2S)-2-[[(6-bromo-1H-indazol-4-yl)amino]methyl]cyclohexyl acetate; Homo sapiens [Ning 2021]
- (1R,2S)-2-[[(6-chloro-1H-indazol-4-yl)amino]methyl]cyclohexan-1-ol; Homo sapiens [Ning 2021]
- (1R,2S)-2-[[(6-methyl-1H-indazol-4-yl)amino]methyl]cyclohexan-1-ol; Homo sapiens [Ning 2021]
- (1S,2R)-2-[[(6-bromo-1H-indazol-4-yl)amino]methyl]cyclohexan-1-ol; Homo sapiens [Ning 2021]
- (2E)-3-(8-fluoro-6,12-dioxo-6,12-dihydroindolo[2,1-b]quinazolin-2-yl)prop-2-enoic acid; Homo sapiens [Li 2020]
- (4-phenyl-1,2-oxazol-5-yl)methanol; Homo sapiens [Pei 2018]
- (8-fluoro-6,12-dioxo-6,12-dihydroindolo[2,1-b]quinazolin-2-yl)boronic acid; Homo sapiens [Li 2020]
- 1-(2-hydroxy-4-methylphenyl)-3-(2-methoxyphenyl)propane-1,3-dione; Homo sapiens [Sari 2019]
- 1-(2-hydroxy-4-methylphenyl)-3-{2-[(propan-2-yl)oxy]phenyl}propane-1,3-dione; Homo sapiens [Sari 2019]
- 1-(2-methylbenzyl)-1H-naphtho[2,3-d][1,2,3]triazole-4,9-dione; Homo sapiens [Wu 2015]
- 1-(3-[(4-acetyl-1-piperazinyl)carbonyl]benzyl)-1H-naphtho-[2,3-d][1,2,3]triazole-4,9-dione; Homo sapiens [Wu 2015]
- 1-(3-[(4-methyl-1-piperazinyl)carbonyl]benzyl)-1H-naphtho-[2,3-d][1,2,3]triazole-4,9-dione; Homo sapiens [Wu 2015]
- 1-(3-bromobenzyl)-1H-naphtho[2,3-d][1,2,3]triazole-4,9-dione; Homo sapiens [Wu 2015]
- 1-(3-bromothiophen-2-yl)-2-(3-methyl-1,4-dihydronaphthalen-2-yl)ethan-1-one (most potent inhibitor capable of blocking both indoleamine 2,3-dioxygenase 1 (IDO1) and tryptophan 2,3-dioxygenase (TDO2) activity, with the IC50 value for BT-549 cells at 0.00342 mM); Homo sapiens [Sari 2019]
- 1-(3-chlorobenzyl)-1H-naphtho[2,3-d][1,2,3]triazole-4,9-dione; Homo sapiens [Wu 2015]
- 1-(4-[(4-acetylpiperazin-1-yl)carbonyl]benzyl)-1H-naphtho-[2,3-d][1,2,3]triazole-4,9-dione; Homo sapiens [Wu 2015]
- 1-(4-[(4-methoxypiperidin-1-yl)carbonyl]benzyl)-1Hnaphtho[2,3-d][1,2,3]triazole-4,9-dione; Homo sapiens [Wu 2015]
- 1-(4-bromobenzyl)-1H-naphtho[2,3-d][1,2,3]triazole-4,9-dione; Homo sapiens [Wu 2015]
- 1-(4-fluorobenzyl)-1H-naphtho[2,3-d][1,2,3]triazole-4,9-dione; Homo sapiens [Wu 2015]
- 1-(4-methylbenzyl)-1H-naphtho[2,3-d][1,2,3]triazole-4,9-dione; Homo sapiens [Wu 2015]
- 1-(cyclopropylmethyl)-5-(1H-indol-3-yl)-1H-benzotriazole; Homo sapiens [Kozlova 2021]
- 1-(cyclopropylmethyl)-6-(1H-indol-3-yl)-1H-benzotriazole; Homo sapiens [Kozlova 2021]
- 1-[(3-methylphenyl)methyl]-1H-naphtho[2,3-d][1,2,3]triazole-4,9-dione; Homo sapiens [Wu 2015]
- 1-[(4-chlorophenyl)methyl]-1H-naphtho[2,3-d][1,2,3]triazole-4,9-dione; Homo sapiens [Wu 2015]
- 1-[(8-fluoro-6,12-dioxo-6,12-dihydroindolo[2,1-b]quinazolin-2-yl)methyl]piperidine-3-carboxylic acid; Homo sapiens [Li 2020]
- 1-[(8-fluoro-6,12-dioxo-6,12-dihydroindolo[2,1-b]quinazolin-2-yl)methyl]piperidine-4-carboxylic acid; Homo sapiens [Li 2020]
- 1-[(8-fluoro-6,12-dioxo-6,12-dihydroindolo[2,1-b]quinazolin-2-yl)methyl]proline; Homo sapiens [Li 2020]
- 1-[3-(4-morpholinylcarbonyl)benzyl]-1H-naphtho[2,3-d]-[1,2,3]triazole-4,9-dione; Homo sapiens [Wu 2015]
- 1-[4-(morpholin-4-ylcarbonyl)benzyl]-1H-naphtho[2,3-d]-[1,2,3]triazole-4,9-dione; Homo sapiens [Wu 2015]
- 1-[4-[(4-methylpiperazin-1-yl)carbonyl]benzyl]-1H-naphtho-[2,3-d][1,2,3]triazole-4,9-dione; Homo sapiens [Wu 2015]
- 1-cyclohexyl-2-(5H-imidazo[5,1-a]isoindol-5-yl)ethan-1-ol; Homo sapiens [Ning 2021]
- 2-(4-[(4,9-dioxo-4,9-dihydro-1H-naphtho[2,3-d][1,2,3]-triazol-1-yl)methyl]phenyl)-N,N-diethylacetamide; Homo sapiens [Wu 2015]
- 2-[(6-bromo-1H-indazol-4-yl)amino]-1-(3-chlorophenyl)ethan-1-ol; Homo sapiens [Ning 2021]
- 2-[(6-bromo-1H-indazol-4-yl)amino]-1-(4-hydroxyphenyl)ethan-1-one; Homo sapiens [Ning 2021]
- 2-[(6-bromo-1H-indazol-4-yl)amino]-2-(3-chlorophenyl)ethan-1-ol; Homo sapiens [Ning 2021]
- 2-[(6-bromo-1H-indazol-4-yl)amino]-2-phenylethan-1-ol; Homo sapiens [Ning 2021]
- 2-[5-(1H-indol-3-yl)-1H-benzotriazol-1-yl]-N,N-dimethylethan-1-amine; Homo sapiens [Kozlova 2021]
- 2-[5-(1H-indol-3-yl)-1H-benzotriazol-1-yl]acetamide; Homo sapiens [Kozlova 2021]
- 2-[6-(1H-indol-3-yl)-1H-benzotriazol-1-yl]-N,N-dimethylethan-1-amine; Homo sapiens [Kozlova 2021]
- 2-[6-(1H-indol-3-yl)-1H-benzotriazol-1-yl]acetamide; Homo sapiens [Kozlova 2021]
- 2-[[(6-bromo-1H-indazol-4-yl)amino]methyl]cyclohexan-1-ol; Homo sapiens [Ning 2021]
- 3-[(4,9-dioxo-4,9-dihydro-1H-naphtho[2,3-d][1,2,3]triazol-1-yl)methyl]-N,N-diethylbenzamide; Homo sapiens [Wu 2015]
- 3-[(4,9-dioxo-4,9-dihydro-1H-naphtho[2,3-d][1,2,3]triazol-1-yl)methyl]benzoic acid; Homo sapiens [Wu 2015]
- 3-[5-(1H-indol-3-yl)-1H-benzotriazol-1-yl]propane-1,2-diol; Homo sapiens [Kozlova 2021]
- 3-[6-(1H-indol-3-yl)-1H-benzotriazol-1-yl]propane-1,2-diol; Homo sapiens [Kozlova 2021]
- 3-hydroxykynurenine; Homo sapiens [Gonzalez Esquivel 2017]
- 3-methyl-4-phenyl-1,2-oxazol-5-amine; Homo sapiens [Pei 2018]
- 4-(1H-pyrazol-1-yl)-1,2-oxazol-5-amine; Homo sapiens [Pei 2018]
- 4-(3-chlorophenyl)-1,2-oxazol-5-amine; Homo sapiens [Pei 2018]
- 4-(3-chlorophenyl)-imidazole; Homo sapiens [Dolsak 2021]
- 4-(3-methoxyphenyl)-1,2-oxazol-5-amine; Homo sapiens [Pei 2018]
- 4-(3-methyl-1H-pyrazol-1-yl)-1,2-oxazol-5-amine; Homo sapiens [Pei 2018]
- 4-(4-chlorophenyl)-1,2-oxazol-5-amine; Homo sapiens [Pei 2018]
- 4-(4-fluoro-1H-pyrazol-1-yl)-1,2-oxazol-5-amine; Homo sapiens [Pei 2018]
- 4-(4-fluorophenyl)-1,2-oxazol-5-amine; Homo sapiens [Pei 2018]
- 4-(4-methyl-1H-pyrazol-1-yl)-1,2-oxazol-5-amine; Homo sapiens [Pei 2018]
- 4-([[(1S,2R)-2-hydroxycyclohexyl]methyl]amino)-1H-indazole-6-carboxylic acid; Homo sapiens [Ning 2021]
- 4-(pyridin-2-yl)-1,2-oxazol-5-amine; Homo sapiens [Pei 2018]
- 4-(pyridin-3-yl)-1,2-oxazol-5-amine; Homo sapiens [Pei 2018]
- 4-(thiophen-2-yl)-1,2-oxazol-5-amine; Homo sapiens [Pei 2018]
- 4-(thiophen-3-yl)-1,2-oxazol-5-amine; Homo sapiens [Pei 2018]
- 4-[(1Z)-2-[(6-bromo-1H-indazol-4-yl)amino]-N-hydroxyethanimidoyl]phenol; Homo sapiens [Ning 2021]
- 4-[(4,9-dioxo-4,9-dihydro-1H-naphtho[2,3-d][1,2,3]triazol-1-yl)methyl]-N,N-diethylbenzamide; Homo sapiens [Wu 2015]
- 4-[(4,9-dioxo-4,9-dihydro-1H-naphtho[2,3-d][1,2,3]triazol-1-yl)methyl]benzoic acid; Homo sapiens [Wu 2015]
- 4-[[(6-bromo-1H-indazol-4-yl)amino]methyl]phenol; Homo sapiens [Ning 2021]
- 4-chlorophenyl-1,2,3-triazol-4-amine; Homo sapiens [Dolsak 2021]
- 4-cyclohexyl-1,2-oxazol-5-amine; Homo sapiens [Pei 2018]
- 4-cyclopentyl-1,2-oxazol-5-amine; Homo sapiens [Pei 2018]
- 4-phenyl-1,2-oxazol-5-amine; Homo sapiens [Pei 2018]
- 4-phenyl-1,2-thiazol-5-amine; Homo sapiens [Pei 2018]
- 4-phenylimidazole; Homo sapiens [Dolsak 2021]
- 5-(1H-indol-3-yl)-1-(2,2,2-trifluoroethyl)-1H-benzotriazole; Homo sapiens [Kozlova 2021]
- 5-(1H-indol-3-yl)-1-[(oxolan-2-yl)methyl]-1H-benzotriazole; Homo sapiens [Kozlova 2021]
- 5-(1H-indol-3-yl)-1-[(oxolan-3-yl)methyl]-1H-benzotriazole; Homo sapiens [Kozlova 2021]
- 5-(1H-indol-3-yl)-1-[(piperidin-4-yl)methyl]-1H-benzotriazole; Homo sapiens [Kozlova 2021]
- 5-(1H-indol-3-yl)-1-[2-(morpholin-4-yl)ethyl]-1H-benzotriazole; Homo sapiens [Kozlova 2021]
- 5-(1H-indol-3-yl)-1-[2-(piperazin-1-yl)ethyl]-1H-benzotriazole; Homo sapiens [Kozlova 2021]
- 5-(1H-indol-3-yl)-1-[2-(pyrrolidin-3-yl)ethyl]-1H-benzotriazole; Homo sapiens [Kozlova 2021]
- 5-(1H-indol-3-yl)-1-methyl-1H-benzotriazol-4-amine; Homo sapiens [Kozlova 2021]
- 5-(1H-indol-3-yl)-1-methyl-1H-benzotriazole; Homo sapiens [Kozlova 2021]
- 5-(1H-indol-3-yl)-2-methyl-2H-benzotriazol-4-amine; Homo sapiens [Kozlova 2021]
- 5-(1H-indol-3-yl)-2-methyl-2H-benzotriazole; Homo sapiens [Kozlova 2021]
- 5-(6-fluoro-1H-indol-3-yl)-1-[2-(piperazin-1-yl)ethyl]-1H-benzotriazole; Homo sapiens [Kozlova 2021]
- 5-(6-fluoro-1H-indol-3-yl)-1-methyl-1H-benzotriazole; Homo sapiens [Kozlova 2021]
- 5-phenyl-1,2,3-thiadiazol-4-amine (potent tryptophan 2,3-dioxygenase 2 inhibitor with modest selectivity over indolamine 2,3-dioxygenase 1 and with improved human whole blood stability); Homo sapiens [Pei 2018]
- 6-(1H-indol-3-yl)-1-(2,2,2-trifluoroethyl)-1H-benzotriazole; Homo sapiens [Kozlova 2021]
- 6-(1H-indol-3-yl)-1-[(oxolan-2-yl)methyl]-1H-benzotriazole; Homo sapiens [Kozlova 2021]
- 6-(1H-indol-3-yl)-1-[(oxolan-3-yl)methyl]-1H-benzotriazole; Homo sapiens [Kozlova 2021]
- 6-(1H-indol-3-yl)-1-[(piperidin-4-yl)methyl]-1H-benzotriazole; Homo sapiens [Kozlova 2021]
- 6-(1H-indol-3-yl)-1-[(pyrrolidin-3-yl)methyl]-1H-benzotriazole; Homo sapiens [Kozlova 2021]
- 6-(1H-indol-3-yl)-1-[2-(morpholin-4-yl)ethyl]-1H-benzotriazole; Homo sapiens [Kozlova 2021]
- 6-(1H-indol-3-yl)-1-[2-(piperazin-1-yl)ethyl]-1H-benzotriazole; Homo sapiens [Kozlova 2021]
- 6-(1H-indol-3-yl)-1-methyl-1H-[1,2,3]triazolo[4,5-b]pyridine; Homo sapiens [Kozlova 2021]
- 6-(1H-indol-3-yl)-1-methyl-1H-benzotriazol-7-amine; Homo sapiens [Kozlova 2021]
- 6-(1H-indol-3-yl)-1-methyl-7-nitro-1H-benzotriazole; Homo sapiens [Kozlova 2021]
- 6-(1H-indol-3-yl)-1H-benzotriazole; Homo sapiens [Kozlova 2021]
- 6-(1H-indol-3-yl)-2-methyl-2H-[1,2,3]triazolo[4,5-b]pyridine; Homo sapiens [Kozlova 2021]
- 6-(1H-indol-3-yl)-3-methyl-3H-[1,2,3]triazolo[4,5-b]pyridine; Homo sapiens [Kozlova 2021]
- 6-(1H-indol-3-yl)isoquinoline; Homo sapiens [Kozlova 2021]
- 6-(1H-indol-3-yl)quinazoline; Homo sapiens [Kozlova 2021]
- 6-bromo-1H-indazol-4-amine; Homo sapiens [Ning 2021]
- 6-bromo-N-(cyclohexylmethyl)-1H-indazol-4-amine; Homo sapiens [Ning 2021]
- 6-bromo-N-[(1,4-dioxaspiro[4.5]decan-6-yl)methyl]-1H-indazol-4-amine; Homo sapiens [Ning 2021]
- 6-bromo-N-[(1R,2R)-2-hydroxycyclohexyl]-1H-indazole-4-carboxamide; Homo sapiens [Ning 2021]
- 6-bromo-N-[(pyridin-2-yl)methyl]-1H-indazol-4-amine; Homo sapiens [Ning 2021]
- 6-bromo-N-[(pyrrolidin-3-yl)methyl]-1H-indazol-4-amine; Homo sapiens [Ning 2021]
- 6-bromo-N-[[(1S,2S)-2-chlorocyclohexyl]methyl]-1H-indazol-4-amine; Homo sapiens [Ning 2021]
- 6-bromo-N-[[(2R)-piperidin-2-yl]methyl]-1H-indazol-4-amine; Homo sapiens [Ning 2021]
- 6-bromo-N-[[(2R)-pyrrolidin-2-yl]methyl]-1H-indazol-4-amine; Homo sapiens [Ning 2021]
- 6-bromo-N-[[(2S)-piperidin-2-yl]methyl]-1H-indazol-4-amine; Homo sapiens [Ning 2021]
- 6-bromo-N-[[(2S)-pyrrolidin-2-yl]methyl]-1H-indazol-4-amine; Homo sapiens [Ning 2021]
- 6-fluoro-3-[(E)-2-(1H-tetrazol-5-yl)ethenyl]-1H-indole; Homo sapiens [Kozlova 2021]
- 6-fluoro-3-[(E)-2-(pyridin-3-yl)ethenyl]-1H-indole; Homo sapiens [Kozlova 2021]
- 7-(1H-indol-3-yl)-3,4-dihydroquinazolin-2(1H)-one; Homo sapiens [Kozlova 2021]
- 7-(1H-indol-3-yl)isoquinoline; Homo sapiens [Kozlova 2021]
- 7-(1H-indol-3-yl)quinazoline; Homo sapiens [Kozlova 2021]
- 8-fluoro-2-(4,4,5,5-tetramethyl-1,3,2-dioxaborolan-2-yl)indolo[2,1-b]quinazoline-6,12-dione; Homo sapiens [Li 2020]
- 8-fluoro-2-[(1H-1,2,3-triazol-1-yl)methyl]indolo[2,1-b]quinazoline-6,12-dione; Homo sapiens [Li 2020]
- 8-fluoro-6,12-dioxo-6,12-dihydroindolo[2,1-b]quinazoline-2-carbaldehyde; Homo sapiens [Li 2020]
- [5-(1H-indol-3-yl)-1H-benzotriazol-1-yl]acetic acid; Homo sapiens [Kozlova 2021]
- [6-(1H-indol-3-yl)-1H-benzotriazol-1-yl]acetic acid; Homo sapiens [Kozlova 2021]
- Cu2+; Homo sapiens [Gonzalez Esquivel 2017]
- cyanide; Homo sapiens [Gonzalez Esquivel 2017]
- ethyl (2E)-3-(8-fluoro-6,12-dioxo-6,12-dihydroindolo[2,1-b]quinazolin-2-yl)prop-2-enoate; Homo sapiens [Li 2020]
- isatin (mechanism of inhibition); Homo sapiens [Pantouris 2016]
- methyl 1-[(8-fluoro-6,12-dioxo-6,12-dihydroindolo[2,1-b]quinazolin-2-yl)methyl]piperidine-3-carboxylate; Homo sapiens [Li 2020]
- methyl 1-[(8-fluoro-6,12-dioxo-6,12-dihydroindolo[2,1-b]quinazolin-2-yl)methyl]piperidine-4-carboxylate; Homo sapiens [Li 2020]
- methyl 1-[(8-fluoro-6,12-dioxo-6,12-dihydroindolo[2,1-b]quinazolin-2-yl)methyl]prolinate; Homo sapiens [Li 2020]
- methyl 4-([[(1S,2R)-2-hydroxycyclohexyl]methyl]amino)-1H-indazole-6-carboxylate; Homo sapiens [Ning 2021]
- N-(3-bromo-4-fluorophenyl)-N'-hydroxy-4-[[2-(sulfamoylamino)ethyl]amino]-1,2,5-oxadiazole-3-carboximidamide; Homo sapiens [Ning 2021]
- N-(4-[[(6-bromo-1H-indazol-4-yl)amino]methyl]cyclohexylidene)hydroxylamine; Homo sapiens [Ning 2021]
- N-[(azetidin-3-yl)methyl]-6-bromo-1H-indazol-4-amine; Homo sapiens [Ning 2021]
- N-[[(1S,2R)-2-aminocyclohexyl]methyl]-6-bromo-1H-indazol-4-amine; Homo sapiens [Ning 2021]
- N-[[(1S,2S)-2-aminocyclohexyl]methyl]-6-bromo-1H-indazol-4-amine; Homo sapiens [Ning 2021]
- N-methyl-4-phenyl-1,2-oxazol-5-amine; Homo sapiens [Pei 2018]
- tert-butyl 3-[[(6-bromo-1H-indazol-4-yl)amino]methyl]pyrrolidine-1-carboxylate; Homo sapiens [Ning 2021]

IC50:
- the enzymatic and cellular assays are influenced by many factors including detection product, reaction time and culture medium, which may cause the inconsistency of enzymatic and cellular inhibitory activities of test compounds. The IC50 values of all the test compounds derived from NFK assay are 2-3 times higher than that of Kyn adduct assay; Homo sapiens [Zhang 2020]
- 0.000028 mM for 4-(thiophen-3-yl)-1,2-oxazol-5-amine (pH and temperature not specified in the publication); Homo sapiens [Pei 2018]
- 0.000029 mM for 4-(thiophen-2-yl)-1,2-oxazol-5-amine (pH and temperature not specified in the publication); Homo sapiens [Pei 2018]
- 0.00003 mM for (2E)-3-(8-fluoro-6,12-dioxo-6,12-dihydroindolo[2,1-b]quinazolin-2-yl)prop-2-enoic acid (pH and temperature not specified in the publication); Homo sapiens [Li 2020]
- 0.00003 mM for 1-(3-[(4-methyl-1-piperazinyl)carbonyl]benzyl)-1H-naphtho-[2,3-d][1,2,3]triazole-4,9-dione (pH 8.0, 37°C); Homo sapiens [Wu 2015]
- 0.00004 mM for (1R,2S)-2-[[(6-bromo-1H-indazol-4-yl)amino]methyl]cyclohexan-1-ol (shows efficacy against the 1-methyl-4-phenyl-1,2,3,6-tetrahydropyridine-induced mouse motor coordination deficits, comparable to Madopar, an anti-Parkinson's disease medicine, 22°C, pH 6.5); Homo sapiens [Ning 2021]
- 0.000048 mM for 1-[3-(4-morpholinylcarbonyl)benzyl]-1H-naphtho[2,3-d]-[1,2,3]triazole-4,9-dione (pH 8.0, 37°C); Homo sapiens [Wu 2015]
- 0.000059 mM for 1-(3-[(4-acetyl-1-piperazinyl)carbonyl]benzyl)-1H-naphtho-[2,3-d][1,2,3]triazole-4,9-dione (pH 8.0, 37°C); Homo sapiens [Wu 2015]
- 0.00006 mM for 8-fluoro-6,12-dioxo-6,12-dihydroindolo[2,1-b]quinazoline-2-carbaldehyde (pH and temperature not specified in the publication); Homo sapiens [Li 2020]
- 0.00009 mM for (1S,2R)-2-[[(6-bromo-1H-indazol-4-yl)amino]methyl]cyclohexan-1-ol (22°C, pH 6.5); Homo sapiens [Ning 2021]
- 0.00009 mM for 3-[(4,9-dioxo-4,9-dihydro-1H-naphtho[2,3-d][1,2,3]triazol-1-yl)methyl]-N,N-diethylbenzamide (pH 8.0, 37°C); Homo sapiens [Wu 2015]
- 0.000108 mM for 1-[4-[(4-methylpiperazin-1-yl)carbonyl]benzyl]-1H-naphtho-[2,3-d][1,2,3]triazole-4,9-dione (pH 8.0, 37°C); Homo sapiens [Wu 2015]
- 0.00011 mM for 4-chlorophenyl-1,2,3-triazol-4-amine (pH and temperature not specified in the publication); Homo sapiens [Dolsak 2021]
- 0.000116 mM for 1-[4-(morpholin-4-ylcarbonyl)benzyl]-1H-naphtho[2,3-d]-[1,2,3]triazole-4,9-dione (pH 8.0, 37°C); Homo sapiens [Wu 2015]
- 0.00012 mM for 2-[[(6-bromo-1H-indazol-4-yl)amino]methyl]cyclohexan-1-ol (22°C, pH 6.5); Homo sapiens [Ning 2021]
- 0.00013 mM for (1R,2S)-2-[[(6-chloro-1H-indazol-4-yl)amino]methyl]cyclohexan-1-ol (22°C, pH 6.5); Homo sapiens [Ning 2021]
- 0.00014 mM for 4-phenyl-1,2-oxazol-5-amine (pH and temperature not specified in the publication); Homo sapiens [Pei 2018]
- 0.000145 mM for 2-(4-[(4,9-dioxo-4,9-dihydro-1H-naphtho[2,3-d][1,2,3]-triazol-1-yl)methyl]phenyl)-N,N-diethylacetamide (pH 8.0, 37°C); Homo sapiens [Wu 2015]
- 0.00015 mM for 1-cyclohexyl-2-(5H-imidazo[5,1-a]isoindol-5-yl)ethan-1-ol (22°C, pH 6.5); Homo sapiens [Ning 2021]
- 0.000167 mM for 3-[(4,9-dioxo-4,9-dihydro-1H-naphtho[2,3-d][1,2,3]triazol-1-yl)methyl]benzoic acid (pH 8.0, 37°C); Homo sapiens [Wu 2015]
- 0.000176 mM for 1-(4-[(4-acetylpiperazin-1-yl)carbonyl]benzyl)-1H-naphtho-[2,3-d][1,2,3]triazole-4,9-dione (pH 8.0, 37°C); Homo sapiens [Wu 2015]
- 0.00018 mM for 1-[(8-fluoro-6,12-dioxo-6,12-dihydroindolo[2,1-b]quinazolin-2-yl)methyl]proline (pH and temperature not specified in the publication); Homo sapiens [Li 2020]
- 0.000181 mM for 4-[(4,9-dioxo-4,9-dihydro-1H-naphtho[2,3-d][1,2,3]triazol-1-yl)methyl]-N,N-diethylbenzamide (pH 8.0, 37°C); Homo sapiens [Wu 2015]
- 0.00019 mM for (1R,2S)-2-[[(6-bromo-1H-indazol-4-yl)amino]methyl]cyclohexyl acetate (22°C, pH 6.5); Homo sapiens [Ning 2021]
- 0.00019 mM for N-methyl-4-phenyl-1,2-oxazol-5-amine (pH and temperature not specified in the publication); Homo sapiens [Pei 2018]
- 0.000209 mM for 1-(4-[(4-methoxypiperidin-1-yl)carbonyl]benzyl)-1Hnaphtho[2,3-d][1,2,3]triazole-4,9-dione (pH 8.0, 37°C); Homo sapiens [Wu 2015]
- 0.00022 mM for 6-bromo-N-[[(1S,2S)-2-chlorocyclohexyl]methyl]-1H-indazol-4-amine (22°C, pH 6.5); Homo sapiens [Ning 2021]
- 0.00029 mM for 4-(1H-pyrazol-1-yl)-1,2-oxazol-5-amine (pH and temperature not specified in the publication); Homo sapiens [Pei 2018]
- 0.0003 mM for methyl 1-[(8-fluoro-6,12-dioxo-6,12-dihydroindolo[2,1-b]quinazolin-2-yl)methyl]prolinate (pH and temperature not specified in the publication); Homo sapiens [Li 2020]
- 0.000312 mM for 4-[(4,9-dioxo-4,9-dihydro-1H-naphtho[2,3-d][1,2,3]triazol-1-yl)methyl]benzoic acid (pH 8.0, 37°C); Homo sapiens [Wu 2015]
- 0.00033 mM for 2-[(6-bromo-1H-indazol-4-yl)amino]-2-phenylethan-1-ol (22°C, pH 6.5); Homo sapiens [Ning 2021]
- 0.00033 mM for 4-(3-chlorophenyl)-imidazole (pH and temperature not specified in the publication); Homo sapiens [Dolsak 2021]
- 0.00034 mM for 4-(4-fluoro-1H-pyrazol-1-yl)-1,2-oxazol-5-amine (pH and temperature not specified in the publication); Homo sapiens [Pei 2018]
- 0.00036 mM for N-[[(1S,2R)-2-aminocyclohexyl]methyl]-6-bromo-1H-indazol-4-amine (22°C, pH 6.5); Homo sapiens [Ning 2021]
- 0.00037 mM for ethyl (2E)-3-(8-fluoro-6,12-dioxo-6,12-dihydroindolo[2,1-b]quinazolin-2-yl)prop-2-enoate (pH and temperature not specified in the publication); Homo sapiens [Li 2020]
- 0.0004 mM for (1R,2S)-2-([[6-(trifluoromethyl)-1H-indazol-4-yl]amino]methyl)cyclohexan-1-ol (22°C, pH 6.5); Homo sapiens [Ning 2021]
- 0.00041 mM for (1R,2S)-2-[[(6-methyl-1H-indazol-4-yl)amino]methyl]cyclohexan-1-ol (22°C, pH 6.5); Homo sapiens [Ning 2021]
- 0.00042 mM for 1-[(8-fluoro-6,12-dioxo-6,12-dihydroindolo[2,1-b]quinazolin-2-yl)methyl]piperidine-3-carboxylic acid (pH and temperature not specified in the publication); Homo sapiens [Li 2020]
- 0.00045 mM for 1-[(8-fluoro-6,12-dioxo-6,12-dihydroindolo[2,1-b]quinazolin-2-yl)methyl]piperidine-4-carboxylic acid (pH and temperature not specified in the publication); Homo sapiens [Li 2020]
- 0.00045 mM for N-(4-[[(6-bromo-1H-indazol-4-yl)amino]methyl]cyclohexylidene)hydroxylamine (22°C, pH 6.5); Homo sapiens [Ning 2021]
- 0.00048 mM for 4-phenylimidazole (pH and temperature not specified in the publication); Homo sapiens [Dolsak 2021]
- 0.0005 mM for 4-(3-chlorophenyl)-1,2-oxazol-5-amine (pH and temperature not specified in the publication); Homo sapiens [Pei 2018]
- 0.000561 mM for 1-(2-methylbenzyl)-1H-naphtho[2,3-d][1,2,3]triazole-4,9-dione (pH 8.0, 37°C); Homo sapiens [Wu 2015]
- 0.00058 mM for 4-(4-fluorophenyl)-1,2-oxazol-5-amine (pH and temperature not specified in the publication); Homo sapiens [Pei 2018]
- 0.00064 mM for 4-cyclopentyl-1,2-oxazol-5-amine (pH and temperature not specified in the publication); Homo sapiens [Pei 2018]
- 0.00068 mM for 2-[6-(1H-indol-3-yl)-1H-benzotriazol-1-yl]acetamide (37°C, pH 6.28); Homo sapiens [Kozlova 2021]
- 0.000711 mM for 1-(3-chlorobenzyl)-1H-naphtho[2,3-d][1,2,3]triazole-4,9-dione (pH 8.0, 37°C); Homo sapiens [Wu 2015]
- 0.000768 mM for 1-(3-bromobenzyl)-1H-naphtho[2,3-d][1,2,3]triazole-4,9-dione (pH 8.0, 37°C); Homo sapiens [Wu 2015]
- 0.00083 mM for 4-(4-chlorophenyl)-1,2-oxazol-5-amine (pH and temperature not specified in the publication); Homo sapiens [Pei 2018]
- 0.00086 mM for 6-bromo-N-(cyclohexylmethyl)-1H-indazol-4-amine (22°C, pH 6.5); Homo sapiens [Ning 2021]
- 0.00091 mM for N-[[(1S,2S)-2-aminocyclohexyl]methyl]-6-bromo-1H-indazol-4-amine (22°C, pH 6.5); Homo sapiens [Ning 2021]
- 0.00099 mM for methyl 1-[(8-fluoro-6,12-dioxo-6,12-dihydroindolo[2,1-b]quinazolin-2-yl)methyl]piperidine-4-carboxylate (pH and temperature not specified in the publication); Homo sapiens [Li 2020]
- 0.001088 mM for 1-(4-methylbenzyl)-1H-naphtho[2,3-d][1,2,3]triazole-4,9-dione (pH 8.0, 37°C); Homo sapiens [Wu 2015]

References:
[Basran 2016] Basran, J.; Booth, E.S.; Lee, M.; Handa, S.; Raven, E.L. Analysis of reaction intermediates in tryptophan 2,3-dioxygenase a comparison with indoleamine 2,3-dioxygenase (2016), Biochemistry, 55, 6743-6750 .
[Maeta 2014] Maeta, A.; Sano, M.; Fukuwatari, T.; Funakoshi, H.; Nakamura, T.; Shibata, K. Contributions of tryptophan 2,3-dioxygenase and indoleamine 2,3-dioxygenase to the conversion of D-tryptophan to nicotinamide analyzed by using tryptophan 2,3-dioxygenase-knockout mice (2014), Biosci. Biotechnol. Biochem., 78, 878-881 .
[Pantouris 2016] Pantouris, G.; Loudon-Griffiths, J.; Mowat, C.G. Insights into the mechanism of inhibition of tryptophan 2,3-dioxygenase by isatin derivatives (2016), J. Enzyme Inhib. Med. Chem., 31, 70-78 .
[Yuasa 2015] Yuasa, H.J.; Ball, H.J. Efficient tryptophan-catabolizing activity is consistently conserved through evolution of TDO enzymes, but not IDO enzymes (2015), J. Exp. Zool. B, 324, 128-140 .
[Wu 2015] Wu, J.S.; Lin, S.Y.; Liao, F.Y.; Hsiao, W.C.; Lee, L.C.; Peng, Y.H.; Hsieh, C.L.; Wu, M.H.; Song, J.S.; Yueh, A.; Chen, C.H.; Yeh, S.H.; Liu, C.Y.; Lin, S.Y.; Yeh, T.K.; Hsu, J.T.; Shih, C.; Ueng, S.H.; Hung, M.S.; Wu, S.Y. Identification of substituted naphthotriazolediones as novel tryptophan 2,3-dioxygenase (TDO) inhibitors through structure-based virtual screening (2015), J. Med. Chem., 58, 7807-7819 .
[Nienhaus 2017] Nienhaus, K.; Hahn, V.; Huepfel, M.; Nienhaus, G.U. Substrate binding primes human tryptophan 2,3-dioxygenase for ligand binding (2017), J. Phys. Chem. B, 121, 7412-7420 .
[Gonzalez Esquivel 2017] Gonzalez Esquivel, D.; Ramirez-Ortega, D.; Pineda, B.; Castro, N.; Rios, C.; Perez de la Cruz, V. Kynurenine pathway metabolites and enzymes involved in redox reactions (2017), Neuropharmacology, 112, 331-345 .
[Meng 2014] Meng, B.; Wu, D.; Gu, J.; Ouyang, S.; Ding, W.; Liu, Z. Structural and functional analyses of human tryptophan 2,3-dioxygenase (2014), Proteins, 82, 3210-3216 .
[Lewis-Ballester 2016] Lewis-Ballester, A.; Forouhar, F.; Kim, S.M.; Lew, S.; Wang, Y.; Karkashon, S.; Seetharaman, J.; Batabyal, D.; Chiang, B.Y.; Hussain, M.; Correia, M.A.; Yeh, S.R.; Tong, L. Molecular basis for catalysis and substrate-mediated cellular stabilization of human tryptophan 2,3-dioxygenase (2016), Sci. Rep., 6, 35169 .
[Pei 2018] Pei, Z.; Mendonca, R.; Gazzard, L.; Pastor, R.; Goon, L.; Gustafson, A.; VanderPorten, E.; Hatzivassiliou, G.; Dement, K.; Cass, R.; Yuen, P.W.; Zhang, Y.; Wu, G.; Lin, X.; Liu, Y.; Sellers, B.D. Aminoisoxazoles as potent inhibitors of tryptophan 2,3-dioxygenase 2 (TDO2) (2018), ACS Med. Chem. Lett., 9, 417-421 .
[Wei 2020] Wei, Y.; Lu, C.; Jiang, S.; Zhang, Y.; Li, Q.; Bai, W.J.; Wang, X. Directed evolution of a tryptophan 2,3-dioxygenase for the diastereoselective monooxygenation of tryptophans (2020), Angew. Chem. Int. Ed. Engl., 59, 3043-3047 .
[Liu 2021] Liu, Y.; Kim, S.M.; Wang, Y.; Karkashon, S.; Lewis-Ballester, A.; Yeh, S.R.; Correia, M.A. Characterization of the structural determinants of the ubiquitin-dependent proteasomal degradation of human hepatic tryptophan 2,3-dioxygenase (2021), Biochem. J., 478, 1999-2017 .
[Geng 2020] Geng, J.; Weitz, A.C.; Dornevil, K.; Hendrich, M.P.; Liu, A. Kinetic and spectroscopic characterization of the catalytic ternary complex of tryptophan 2,3-dioxygenase (2020), Biochemistry, 59, 2813-2822 .
[Zhang 2020] Zhang, S.; Guo, L.; Yang, D.; Xing, Z.; Li, W.; Kuang, C.; Yang, Q. Evaluation and comparison of the commonly used bioassays of human indoleamine 2,3-dioxygenase 1 (IDO1) and tryptophan 2,3-dioxygenase (TDO) (2020), Bioorg. Chem., 104, 104348 .
[Li 2020] Li, Y.; Zhang, S.; Wang, R.; Cui, M.; Liu, W.; Yang, Q.; Kuang, C. Synthesis of novel tryptanthrin derivatives as dual inhibitors of indoleamine 2,3-dioxygenase 1 and tryptophan 2,3-dioxygenase (2020), Bioorg. Med. Chem. Lett., 30, 127159 .
[Chang 2022] Chang, Y.; Han, P.; Wang, Y.; Jia, C.; Zhang, B.; Zhao, Y.; Li, S.; Li, S.; Wang, X.; Yang, X.; Wei, W. Tryptophan 2,3-dioxygenase 2 plays a key role in regulating the activation of fibroblast-like synoviocytes in autoimmune arthritis (2022), Br. J. Pharmacol., 179, 3024-3042 .
[Boros 2021] Boros, F.A.; Vecsei, L. Tryptophan 2,3-dioxygenase, a novel therapeutic target for Parkinsons disease (2021), Expert Opin. Ther. Targets, 25, 877-888 .
[Basran 2021] Basran, J.; Booth, E.S.; Campbell, L.P.; Thackray, S.J.; Jesani, M.H.; Clayden, J.; Moody, P.C.E.; Mowat, C.G.; Kwon, H.; Raven, E.L. Binding of L-kynurenine to X. campestris tryptophan 2,3-dioxygenase (2021), J. Inorg. Biochem., 225, 111604 .
[Kozlova 2021] Kozlova, A.; Thabault, L.; Liberelle, M.; Klaessens, S.; Prevost, J.R.C.; Mathieu, C.; Pilotte, L.; Stroobant, V.; Van den Eynde, B.; Frederick, R. Rational design of original fused-cycle selective inhibitors of tryptophan 2,3-dioxygenase (2021), J. Med. Chem., 64, 10967-10980 .
[Ning 2021] Ning, X.L.; Li, Y.Z.; Huo, C.; Deng, J.; Gao, C.; Zhu, K.R.; Wang, M.; Wu, Y.X.; Yu, J.L.; Ren, Y.L.; Luo, Z.Y.; Li, G.; Chen, Y.; Wang, S.Y.; Peng, C.; Yang, L.L.; Wang, Z.Y.; Wu, Y.; Qian, S.; Li, G.B. X-ray structure-guided discovery of a potent, orally bioavailable, dual human indoleamine/tryptophan 2,3-dioxygenase (hIDO/hTDO) inhibitor that shows activity in a mouse model of Parkinsons disease (2021), J. Med. Chem., 64, 8303-8332 .
[Huang 2020] Huang, L.; Yao, W.; Wang, T.; Li, J.; He, Q.; Huang, F. Acetylation of phenylalanine hydroxylase and tryptophan 2,3-dioxygenase alters hepatic aromatic amino acid metabolism in weaned piglets (2020), Metabolites, 10, 146 .
[Sari 2019] Sari, S.; Tomek, P.; Leung, E.; Reynisson, J. Discovery and characterisation of dual inhibitors of tryptophan 2,3-dioxygenase (TDO2) and indoleamine 2,3-dioxygenase 1 (IDO1) using virtual screening (2019), Molecules, 24, 4346 .
[Dolsak 2021] Dolsak, A.; Gobec, S.; Sova, M. Indoleamine and tryptophan 2,3-dioxygenases as important future therapeutic targets (2021), Pharmacol. Ther., 221, 107746 .
[Klaessens 2021] Klaessens, S.; Stroobant, V.; Hoffmann, D.; Gyrd-Hansen, M.; Pilotte, L.; Vigneron, N.; De Plaen, E.; Van den Eynde, B.J. Tryptophanemia is controlled by a tryptophan-sensing mechanism ubiquitinating tryptophan 2,3-dioxygenase (2021), Proc. Natl. Acad. Sci. USA, 118, e2022447118 .
[Hutchinson 2022] Hutchinson, A.P.; Yin, P.; Neale, I.; Coon, J.S.; Kujawa, S.A.; Liu, S.; Bulun, S.E. Tryptophan 2,3-dioxygenase-2 in uterine Leiomyoma dysregulation by MED12 mutation status (2022), Reprod. Sci., 29, 743-749 .